Pathway figure: Endogenous levels of cytokinins, gibberellins and jasmonates in rice tissues at seedling stage, tillering stage, grain-filling stage and mature grain stage
Paper: A rapid approach to investigate spatiotemporal distribution of phytohormones in rice. Wen-Jing Cai, et al. Plant Methods. 2016;12:47. PMC5112728, F5

Caption: Endogenous levels of cytokinins, gibberellins and jasmonates in rice tissues at seedling stage, tillering stage, grain-filling stage and mature grain stage. The amounts of the hormones are shown as histograms with the SD (n = 3). The y-axis is concentration as ng g−1 FW. The x-axis represents the four growth stages. The details of each metabolic pathway are described by Hirano et al. []
